Cell Envelope Biosynthesis in an organism that the file does not name
Subsystem of Published model iMA945, a genome-scale metabolic model of an organism that the file does not name. It holds 125 reactions.
The model file names no subsystems; reactions are grouped by the subsystem or pathway that their identifiers have in BiGG, VMH, KEGG or MetaCyc, so a group may be only a fragment of its pathway.

1. 3-oxoacyl-[acyl-carrier-protein] reductase (n-C4:0), EC 1.1.1.100
   actACP + h + nadph ⇌ 3haACP + nadp  (cytoplasm)

2. 3-hydroxyacyl-[acyl-carrier-protein] dehydratase (n-C4:0), EC 4.2.1.58
   3haACP → but2eACP + h2o  (cytoplasm)

3. enoyl-[acyl-carrier-protein] reductase (NADH) (n-C4:0), EC 2.3.1.-
   but2eACP + h + nadh → butACP + nad  (cytoplasm)

4. 3-oxoacyl-[acyl-carrier-protein] synthase (n-C6:0), EC 2.3.1.86
   butACP + h + malACP → 3ohexACP + ACP + co2  (cytoplasm)

5. 3-oxoacyl-[acyl-carrier-protein] reductase (n-C6:0), EC 1.1.1.100, 2.3.1.-, 2.3.1.85
   3ohexACP + h + nadph ⇌ 3hhexACP + nadp  (cytoplasm)

6. 3-hydroxyacyl-[acyl-carrier-protein] dehydratase (n-C6:0), EC 2.3.1.-, 2.3.1.85, 2.3.1.86
   3hhexACP → h2o + thex2eACP  (cytoplasm)

7. enoyl-[acyl-carrier-protein] reductase (NADH) (n-C6:0), EC 2.3.1.-
   h + nadh + thex2eACP → hexACP + nad  (cytoplasm)

8. 3-oxoacyl-[acyl-carrier-protein] synthase (n-C8:0), EC 2.3.1.86
   h + hexACP + malACP → 3ooctACP + ACP + co2  (cytoplasm)

9. 3-oxoacyl-[acyl-carrier-protein] reductase (n-C8:0), EC 1.1.1.100, 2.3.1.-, 2.3.1.85
   3ooctACP + h + nadph ⇌ 3hoctACP + nadp  (cytoplasm)

10. 3-hydroxyacyl-[acyl-carrier-protein] dehydratase (n-C8:0), EC 2.3.1.-, 2.3.1.85, 2.3.1.86
   3hoctACP → h2o + toct2eACP  (cytoplasm)

11. enoyl-[acyl-carrier-protein] reductase (NADH) (n-C8:0), EC 2.3.1.-
   h + nadh + toct2eACP → nad + ocACP  (cytoplasm)

12. 3-oxoacyl-[acyl-carrier-protein] synthase (n-C10:0), EC 2.3.1.86
   h + malACP + ocACP → 3odecACP + ACP + co2  (cytoplasm)

13. 3-oxoacyl-[acyl-carrier-protein] reductase (n-C10:0), EC 1.1.1.100, 2.3.1.-, 2.3.1.85
   3odecACP + h + nadph ⇌ 3hdecACP + nadp  (cytoplasm)

14. 3-hydroxyacyl-[acyl-carrier-protein] dehydratase (n-C10:0), EC 2.3.1.-, 2.3.1.85, 2.3.1.86
   3hdecACP → h2o + tdec2eACP  (cytoplasm)

15. enoyl-[acyl-carrier-protein] reductase (NADH) (n-C10:0), EC 2.3.1.-
   h + nadh + tdec2eACP → dcaACP + nad  (cytoplasm)

16. 3-oxoacyl-[acyl-carrier-protein] synthase (n-C12:0), EC 2.3.1.86
   dcaACP + h + malACP → 3oddecACP + ACP + co2  (cytoplasm)

17. 3-oxoacyl-[acyl-carrier-protein] reductase (n-C12:0), EC 1.1.1.100, 2.3.1.-, 2.3.1.85
   3oddecACP + h + nadph ⇌ 3hddecACP + nadp  (cytoplasm)

18. 3-hydroxyacyl-[acyl-carrier-protein] dehydratase (n-C12:0), EC 2.3.1.-, 2.3.1.85, 2.3.1.86
   3hddecACP → h2o + tddec2eACP  (cytoplasm)

19. enoyl-[acyl-carrier-protein] reductase (NADH) (n-C12:0), EC 2.3.1.-
   h + nadh + tddec2eACP → ddcaACP + nad  (cytoplasm)

20. 3-oxoacyl-[acyl-carrier-protein] synthase (n-C14:0), EC 2.3.1.86
   ddcaACP + h + malACP → 3omrsACP + ACP + co2  (cytoplasm)

21. 3-oxoacyl-[acyl-carrier-protein] reductase (n-C14:0), EC 1.1.1.100, 2.3.1.-, 2.3.1.85
   3omrsACP + h + nadph ⇌ 3hmrsACP + nadp  (cytoplasm)

22. 3-hydroxyacyl-[acyl-carrier-protein] dehydratase (n-C14:0), EC 2.3.1.-, 2.3.1.85, 2.3.1.86
   3hmrsACP → h2o + tmrs2eACP  (cytoplasm)

23. enoyl-[acyl-carrier-protein] reductase (NADH) (n-C14:0), EC 2.3.1.-
   h + nadh + tmrs2eACP → myrsACP + nad  (cytoplasm)

24. 3-oxoacyl-[acyl-carrier-protein] synthase (n-C16:0), EC 2.3.1.86
   h + malACP + myrsACP → 3opalmACP + ACP + co2  (cytoplasm)

25. 3-oxoacyl-[acyl-carrier-protein] reductase (n-C16:0), EC 1.1.1.100, 2.3.1.-, 2.3.1.85
   3opalmACP + h + nadph ⇌ 3hpalmACP + nadp  (cytoplasm)

26. 3-hydroxyacyl-[acyl-carrier-protein] dehydratase (n-C16:0), EC 2.3.1.-, 2.3.1.85, 2.3.1.86
   3hpalmACP → h2o + tpalm2eACP  (cytoplasm)

27. enoyl-[acyl-carrier-protein] reductase (NADH) (n-C16:0), EC 1.3.1.9
   h + nadh + tpalm2eACP → nad + palmACP  (cytoplasm)

28. 3-oxoacyl-[acyl-carrier-protein] synthase (n-C18:0), EC 2.3.1.41
   h + malACP + palmACP → 3ooctdACP + ACP + co2  (cytoplasm)

29. 3-oxoacyl-[acyl-carrier-protein] reductase (n-C18:0), EC 1.1.1.100
   3ooctdACP + h + nadph ⇌ 3hoctaACP + nadp  (cytoplasm)

30. 3-hydroxyacyl-[acyl-carrier-protein] dehydratase (n-C18:0), EC 2.3.1.-, 4.2.1.-, 4.2.1.61
   3hoctaACP → h2o + toctd2eACP  (cytoplasm)

31. enoyl-[acyl-carrier-protein] reductase (NADH) (n-C18:0), EC 1.3.1.9
   h + nadh + toctd2eACP → nad + ocdcaACP  (cytoplasm)

32. enoyl-[acyl-carrier-protein] reductase (NADPH) (n-C18:0), EC 1.3.1.10
   h + nadph + toctd2eACP → nadp + ocdcaACP  (cytoplasm)

33. acyl-[acyl-carrier-protein] synthetase (n-C14:0), EC 6.2.1.20
   ACP + atp + ttdca → amp + myrsACP + ppi  (cytoplasm)

34. fatty-acyl-ACP hydrolase, EC 3.1.2.14
   h2o + myrsACP → ACP + h + ttdca  (cytoplasm)

35. acyl-[acyl-carrier-protein] synthetase  (n-C14:1), EC 6.2.1.20
   ACP + atp + ttdcea → amp + ppi + tdeACP  (cytoplasm)

36. 3-oxoacyl-[acyl-carrier-protein] synthase (n-C16:1), EC 2.3.1.41
   h + malACP + tdeACP → 3ocpalm9eACP + ACP + co2  (cytoplasm)

37. 3-oxoacyl-[acyl-carrier-protein] reductase (n-C16:1), EC 1.1.1.100
   3ocpalm9eACP + h + nadph → 3hcpalm9eACP + nadp  (cytoplasm)

38. 3-hydroxyacyl-[acyl-carrier-protein] dehydratase (n-C16:1), EC 4.2.1.61
   3hcpalm9eACP → h2o + t3c9palmeACP  (cytoplasm)

39. enoyl-[acyl-carrier-protein] reductase (NADH) (n-C16:1), EC 1.3.1.9
   h + nadh + t3c9palmeACP → hdeACP + nad  (cytoplasm)

40. 3-oxoacyl-[acyl-carrier-protein] synthase (n-C18:1), EC 2.3.1.179
   h + hdeACP + malACP → 3ocvac11eACP + ACP + co2  (cytoplasm)

41. 3-oxoacyl-[acyl-carrier-protein] reductase (n-C18:1), EC 1.1.1.100
   3ocvac11eACP + h + nadph → 3hcvac11eACP + nadp  (cytoplasm)

42. 3-hydroxyacyl-[acyl-carrier-protein] dehydratase (n-C18:1), EC 4.2.1.61
   3hcvac11eACP → h2o + t3c11vaceACP  (cytoplasm)

43. enoyl-[acyl-carrier-protein] reductase (NADH) (n-C18:1), EC 1.3.1.9
   h + nadh + t3c11vaceACP → nad + octeACP  (cytoplasm)

44. enoyl-[acyl-carrier-protein] reductase (NADPH) (n-C18:1), EC 1.3.1.10
   h + nadph + t3c11vaceACP → nadp + octeACP  (cytoplasm)

45. acyl-[acyl-carrier-protein] synthetase  (n-C16:0), EC 6.2.1.20
   ACP + atp + hdca → amp + palmACP + ppi  (cytoplasm)

46. fatty-acyl-ACP hydrolase, EC 3.1.2.14
   h2o + palmACP → ACP + h + hdca  (cytoplasm)

47. acyl-[acyl-carrier-protein] synthetase  (n-C16:1)
   ACP + atp + hdcea → amp + hdeACP + ppi  (cytoplasm)

48. fatty-acyl-ACP hydrolase, EC 3.1.2.14
   h2o + hdeACP → ACP + h + hdcea  (cytoplasm)

49. acyl-[acyl-carrier-protein] synthetase  (n-C18:1)
   ACP + atp + ocdcea → amp + octeACP + ppi  (cytoplasm)

50. acyl-[acyl-carrier-protein] synthetase  (n-C18:0), EC 6.2.1.20
   ACP + atp + ocdca → amp + ocdcaACP + ppi  (cytoplasm)

51. acyl-[acyl-carrier-protein] synthetase  (n-C12:0), EC 6.2.1.
   ACP + atp + ddca → amp + ddcaACP + ppi  (cytoplasm)

52. fatty-acyl-ACP hydrolase, EC 3.1.2.21
   ddcaACP + h2o → ACP + ddca + h  (cytoplasm)

53. acyl-[acyl-carrier-protein] synthetase  (n-C10:0), EC 6.2.1.20
   ACP + atp + dca → amp + dcaACP + ppi  (cytoplasm)

54. fatty-acyl-ACP hydrolase, EC 3.1.2.21
   dcaACP + h2o → ACP + dca + h  (cytoplasm)

55. acyl-[acyl-carrier-protein] synthetase  (n-C8:0), EC 6.2.1.
   ACP + atp + octa → amp + ocACP + ppi  (cytoplasm)

56. fatty-acyl-ACP hydrolase, EC 3.1.2.21
   h2o + ocACP → ACP + h + octa  (cytoplasm)

57. enoyl-[acyl-carrier-protein] reductase (NADPH) (n-C16:1), EC 1.3.1.10
   h + nadph + t3c9palmeACP → hdeACP + nadp  (cytoplasm)

58. fatty-acyl-ACP hydrolase, EC 3.1.2.14
   h2o + tdeACP → ACP + h + ttdcea  (cytoplasm)

59. enoyl-[acyl-carrier-protein] reductase (NADPH) (n-C16:0), EC 1.3.1.10
   h + nadph + tpalm2eACP → nadp + palmACP  (cytoplasm)

60. enoyl-[acyl-carrier-protein] reductase (NADPH) (n-C14:0), EC 2.3.1.86
   h + nadph + tmrs2eACP → myrsACP + nadp  (cytoplasm)

61. enoyl-[acyl-carrier-protein] reductase (NADPH) (n-C12:0), EC 2.3.1.86
   h + nadph + tddec2eACP → ddcaACP + nadp  (cytoplasm)

62. enoyl-[acyl-carrier-protein] reductase (NADPH) (n-C10:0), EC 2.3.1.86
   h + nadph + tdec2eACP → dcaACP + nadp  (cytoplasm)

63. trans-2-decenoyl-ACP isomerase
   tdec2eACP ⇌ cdec3eACP  (cytoplasm)

64. 3-oxoacyl-[acyl-carrier-protein] synthase (n-C12:1), EC 2.3.1.41
   cdec3eACP + h + malACP → 3ocddec5eACP + ACP + co2  (cytoplasm)

65. 3-oxoacyl-[acyl-carrier-protein] reductase (n-C12:1), EC 1.1.1.100
   3ocddec5eACP + h + nadph → 3hcddec5eACP + nadp  (cytoplasm)

66. 3-hydroxyacyl-[acyl-carrier-protein] dehydratase (n-C12:1), EC 4.2.1.61
   3hcddec5eACP → h2o + t3c5ddeceACP  (cytoplasm)

67. enoyl-[acyl-carrier-protein] reductase (NADH) (n-C12:1), EC 1.3.1.9
   h + nadh + t3c5ddeceACP → cddec5eACP + nad  (cytoplasm)

68. 3-oxoacyl-[acyl-carrier-protein] synthase (n-C14:1), EC 2.3.1.41
   cddec5eACP + h + malACP → 3ocmrs7eACP + ACP + co2  (cytoplasm)

69. 3-oxoacyl-[acyl-carrier-protein] reductase (n-C14:1), EC 1.1.1.100
   3ocmrs7eACP + h + nadph → 3hcmrs7eACP + nadp  (cytoplasm)

70. 3-hydroxyacyl-[acyl-carrier-protein] dehydratase (n-C14:1), EC 4.2.1.61
   3hcmrs7eACP → h2o + t3c7mrseACP  (cytoplasm)

71. enoyl-[acyl-carrier-protein] reductase (NADH) (n-C14:1), EC 1.3.1.9
   h + nadh + t3c7mrseACP → nad + tdeACP  (cytoplasm)

72. enoyl-[acyl-carrier-protein] reductase (NADPH) (n-C14:1), EC 1.3.1.10
   h + nadph + t3c7mrseACP → nadp + tdeACP  (cytoplasm)

73. enoyl-[acyl-carrier-protein] reductase (NADPH) (n-C12:1), EC 1.3.1.10
   h + nadph + t3c5ddeceACP → cddec5eACP + nadp  (cytoplasm)

74. enoyl-[acyl-carrier-protein] reductase (NADPH) (n-C8:0), EC 2.3.1.86
   h + nadph + toct2eACP → nadp + ocACP  (cytoplasm)

75. enoyl-[acyl-carrier-protein] reductase (NADPH) (n-C6:0), EC 2.3.1.86
   h + nadph + thex2eACP → hexACP + nadp  (cytoplasm)

76. enoyl-[acyl-carrier-protein] reductase (NADPH) (n-C4:0), EC 2.3.1.86
   but2eACP + h + nadph → butACP + nadp  (cytoplasm)

77. D-alanine-D-alanine ligase (reversible), EC 6.3.2.4
   2 ala-D + atp ⇌ adp + alaala + h + pi  (cytoplasm)

78. UDP-N-acetylmuramoyl-L-alanyl-D-glutamyl-meso-2,6-diaminopimeloyl-D-alanyl-D-alanine synthetase, EC 6.3.2.10
   alaala + atp + ugmd → adp + h + pi + ugmda  (cytoplasm)

79. phospho-N-acetylmuramoyl-pentapeptide-transferase (meso-2,6-diaminopimelate), EC 2.7.8.13
   udcpp + ugmda → uagmda + ump  (cytoplasm)

80. UDP-N-acetylglucosamine-N-acetylmuramyl-(pentapeptide)pyrophosphoryl-undecaprenol N-acetylglucosamine transferase, EC 2.4.1.227
   uacgam + uagmda → h + uaagmda + udp  (cytoplasm)

81. Ethanolamine ammonia-lyase, EC 4.3.1.7
   etha → acald + nh4  (cytoplasm)

82. fatty-acid-CoA ligase (decanoate transport via vectoral Co-A couplingCell Envelope Biosynthesis
   atp [cytoplasm] + coa [cytoplasm] + dca [periplasm] + h [periplasm] → amp [cytoplasm] + dcacoa [cytoplasm] + h [cytoplasm] + ppi_LSQBKTcSTM1818 [no Compartment]

83. fatty-acid-CoA thioesterase (decanoate), EC 3.1.2.2
   dcacoa + h2o → coa + dca + h  (cytoplasm)

84. fatty-acid-CoA ligase (dodecanoate transport via vectoral Co-A coupling)
   atp [cytoplasm] + coa [cytoplasm] + ddca [periplasm] + h [periplasm] → amp [cytoplasm] + ddcacoa [cytoplasm] + h [cytoplasm] + ppi [cytoplasm]

85. fatty-acid-CoA thioesterase (dodecanoate), EC 3.1.2.2
   ddcacoa + h2o → coa + ddca + h  (cytoplasm)

86. fatty-acid-CoA ligase (tetradecanoate transport via vectoral Co-A coupling)
   atp [cytoplasm] + coa [cytoplasm] + h [periplasm] + ttdca [periplasm] → amp [cytoplasm] + h [cytoplasm] + ppi [cytoplasm] + tdcoa [cytoplasm]

87. fatty-acid-CoA thioesterase (tetradecanoate), EC 3.1.2.2
   h2o + tdcoa → coa + h + ttdca  (cytoplasm)

88. fatty-acid-CoA ligase (tetradecenoate transport via vectoral Co-A coupling)
   atp [cytoplasm] + coa [cytoplasm] + h [periplasm] + ttdcea [periplasm] → amp [cytoplasm] + h [cytoplasm] + ppi [cytoplasm] + tdecoa [cytoplasm]

89. fatty-acid-CoA thioesterase (tetradecenoate)
   h2o + tdecoa → coa + h + ttdcea  (cytoplasm)

90. fatty-acid-CoA ligase (hexadecanoate transport via vectoral Co-A coupling)
   atp [cytoplasm] + coa [cytoplasm] + h [periplasm] + hdca [periplasm] → amp [cytoplasm] + h [cytoplasm] + pmtcoa [cytoplasm] + ppi [cytoplasm]

91. fatty-acid-CoA thioesterase (hexadecanoate), EC 3.1.2.2, 3.1.2.22
   h2o + pmtcoa → coa + h + hdca  (cytoplasm)

92. fatty-acid-CoA ligase (hexadecenoate transport via vectoral Co-A coupling)
   atp [cytoplasm] + coa [cytoplasm] + h [periplasm] + hdcea [periplasm] → amp [cytoplasm] + h [cytoplasm] + hdcoa [cytoplasm] + ppi [cytoplasm]

93. fatty-acid-CoA thioesterase (hexadecenoate)
   h2o + hdcoa → coa + h + hdcea  (cytoplasm)

94. fatty-acid-CoA ligase (octadecanoate transport via vectoral Co-A coupling)
   atp [cytoplasm] + coa [cytoplasm] + h [periplasm] + ocdca [periplasm] → amp [cytoplasm] + h [cytoplasm] + ppi [cytoplasm] + stcoa [cytoplasm]

95. fatty-acid-CoA thioesterase (octadecanoate), EC 3.1.2.2
   h2o + stcoa → coa + h + ocdca  (cytoplasm)

96. fatty-acid-CoA ligase (octadecenoate transport via vectoral Co-A coupling)
   atp [cytoplasm] + coa [cytoplasm] + h [periplasm] + ocdcea [periplasm] → amp [cytoplasm] + h [cytoplasm] + odecoa [cytoplasm] + ppi [cytoplasm]

97. fatty-acid-CoA thioesterase (octadecenoate)
   h2o + odecoa → coa + h + ocdcea  (cytoplasm)

98. fatty-acid-CoA ligase (hexanoate transport via vectoral Co-A couplingCell Envelope Biosynthesis
   atp [cytoplasm] + coa [cytoplasm] + h [periplasm] + hxa [periplasm] → amp [cytoplasm] + h [cytoplasm] + hxcoa [cytoplasm] + ppi_LSQBKTc_RSQBKTSTM1818 [no Compartment]

99. fatty-acid-CoA thioesterase (hexanoate)
   h2o + hxcoa → coa + h + hxa  (cytoplasm)

100. fatty-acid-CoA ligase (octanoate transport via vectoral Co-A couplingCell Envelope Biosynthesis
   atp [cytoplasm] + coa [cytoplasm] + h [periplasm] + octa [periplasm] → amp [cytoplasm] + h [cytoplasm] + occoa [cytoplasm] + ppi_LSQBKTcSTM1818 [no Compartment]

101. fatty-acid-CoA thioesterase (octanoate)
   h2o + occoa → coa + h + octa  (cytoplasm)

102. glucosamine-1-phosphate N-acetyltransferase, EC 2.3.1.157, 2.3.1.4
   accoa + gam1p → acgam1p + coa + h  (cytoplasm)

103. UDP-N-acetylglucosamine diphosphorylase, EC 2.7.7.23
   acgam1p + h + utp → ppi + uacgam  (cytoplasm)

104. UDP-N-acetylglucosamine 2-epimerase, EC 5.1.3.14
   uacgam ⇌ uacmam  (cytoplasm)

105. UDP-N-acetyl-D-mannosamine oxidoreductase, EC 1.1.1.336
   h2o + 2 nad + uacmam → 3 h + 2 nadh + uacmamu  (cytoplasm)

106. UDP-N-acetyl-D-mannosaminuronic acid transferase, EC 2.4.1.180
   uacmamu + unaga → h + udp + unagamu  (cytoplasm)

107. UDP-N-acetylglucosamine 1-carboxyvinyltransferase, EC 2.5.1.7
   pep + uacgam → pi + uaccg  (cytoplasm)

108. UDP-N-acetylenolpyruvoylglucosamine reductase, EC 1.3.1.98
   h + nadph + uaccg → nadp + uamr  (cytoplasm)

109. UDP-N-acetylmuramoyl-L-alanine synthetase, EC 6.3.2.8
   ala-L + atp + uamr → adp + h + pi + uama  (cytoplasm)

110. UDP-N-acetylmuramoyl-L-alanyl-D-glutamate synthetase, EC 6.3.2.9
   atp + glu-D + uama → adp + h + pi + uamag  (cytoplasm)

111. UDP-N-acetylmuramoyl-L-alanyl-D-glutamyl-meso-2,6-diaminopimelate synthetase, EC 6.3.2.13
   26dap-M + atp + uamag → adp + h + pi + ugmd  (cytoplasm)

112. glucose-1-phosphate thymidylyltransferase, EC 2.7.7.24
   dttp + g1p + h → dtdpglu + ppi  (cytoplasm)

113. dTDPglucose 4,6-dehydratase, EC 4.2.1.46
   dtdpglu → dtdp4d6dg + h2o  (cytoplasm)

114. UTP-glucose-1-phosphate uridylyltransferase (irreversible), EC 2.7.7.64, 2.7.7.9
   g1p + h + utp → ppi + udpg  (cytoplasm)

115. GDP-4-dehydro-6-deoxy-D-mannose epimerase, EC 5
   gdpddman → gdpofuc  (cytoplasm)

116. GDP-4-oxo-L-fucose reductase, EC 1.1.1.271
   gdpofuc + h + nadph → gdpfuc + nadp  (cytoplasm)

117. glutamine-fructose-6-phosphate transaminase, EC 2.6.1.16
   f6p + gln-L → gam6p + glu-L  (cytoplasm)

118. phosphoglucosamine mutase, EC 5.4.2.10
   gam1p ⇌ gam6p  (cytoplasm)

119. glutamate racemase, EC 5.1.1.3
   glu-D ⇌ glu-L  (cytoplasm)

120. myo-inositol 1-phosphatase, EC 3.1.3.25
   h2o + mi1p-D → inost + pi  (cytoplasm)

121. undecaprenyl-diphosphatase
   h2o + udcpdp → h + pi + udcpp  (cytoplasm)

122. undecaprenyl-diphosphatase (periplasm)
   h2o + udcpdp → h + pi + udcpp  (periplasm)

123. GDP-mannose mannosyl hydrolase
   gdpmann + h2o → gdp + h + man  (cytoplasm)

124. GDP-mannose phyrophosphatase, EC 3.6.1.-, 3.6.1.21
   gdpmann + h2o → gmp + 2 h + man1p  (cytoplasm)

125. mannose-1-phosphate guanylyltransferase (GDP), EC 2.7.7.22
   gdp + h + man1p → gdpmann + pi  (cytoplasm)